Reaction: 2-Succinylbenzoyl-CoA <-> Coenzyme A + Spirodilactone (SABIO-RK)
Pathways: Ubiquinone and other terpenoid-quinone biosynthesis
KEGG Reaction: R05455